Automatic matches of the figure's words to Homo sapiens gene names (unchecked): PF4, CXCL1, CXCL14, CXCL13, CXCL10, CXCL9, PPBP, CXCL3, CXCL11, CXCL8, CXCL2, CXCL12, CXCL6, CXCL5

Caption: Small molecular drug and their perturbed subpathways in HCC.Notes: The rectangle nodes represent drugs, and the circle nodes represent subpathways. The subpathways in the same color are included in same entire pathways. The description of each corresponding entire pathway is mentioned below the network.Abbreviation: HCC, hepatocellular carcinoma.
Paper: Integrating subpathway analysis to identify candidate agents for hepatocellular carcinoma. Jiye Wang, et al. Onco Targets Ther. 2016;9:1221-1230. PMC4788366, Figure 1
Pathway figure: Small molecular drug and their perturbed subpathways in HCC.Notes: The rectangle nodes represent drugs, and the circle nodes represent subpathways
